Phycodnaviridae/Mimiviridae glucosamine--fructose-6-phosphate aminotransferase
KEGG ortholog K27992

Functional classification:
* KEGG Orthology (KO) > Not Included in Pathway or Brite > Unclassified: genetic information processing > Viral proteins
